Bezafibrate
Cavia porcellus, Comparative Toxicogenomics Database, MeSH D001629

Interactions in context:
- Bezafibrate inhibits the reaction [Ethanol results in decreased activity of PPARA protein] (PMID 18703563)
